SMTN (Homo sapiens): relations recorded in Comparative Toxicogenomics Database
Pathway Commons computed the links between genes from records about chemicals. Many just mean that two genes share a chemical or a treatment in the cited papers.

SMTN has its expression controlled by TGFB1 [PMID 30165855].
SMTN is affected by 17beta-estradiol [PMID 30165855]; 2,3,7,8-tetrachlorodibenzodioxine [PMID 21496263, 34747641]; FR900359 [PMID 37730182]; N(alpha)-methyl-L-tryptophan [PMID 31054353]; Resveratrol [PMID 23557933]; Selenium [PMID 19244175]; Vitamin E [PMID 19244175]; acrolein [PMID 32699268]; afimoxifene [PMID 21233418]; aflatoxin B1 [PMID 20106945, 21641981]; alpha-pinene [PMID 32699268]; aristolochic acid A [PMID 33212167]; avobenzone [PMID 31016361]; benzo[a]pyrene [PMID 22228805, 27901495, 32234424, 32717239]; bis(2-ethylhexyl) phthalate [PMID 31163220]; bisphenol A [PMID 29275510, 30816183, 32528016, 33296240, 34947998]; cadmium dichloride [PMID 26472689]; caffeine [PMID 35688186]; copper(II) sulfate [PMID 19549813]; coumarin [PMID 35688186]; crocidolite asbestos [PMID 29523930]; cyclosporin A [PMID 19159671, 25562108]; dicrotophos [PMID 28302478]; doxorubicin [PMID 29803840]; estrogen [PMID 21233418].
SMTN is affected by ethyl methanesulfonate [PMID 23649840]; formaldehyde [PMID 23649840]; methyl methanesulfonate [PMID 23649840]; ozone [PMID 32699268]; paracetamol [PMID 22230336, 33387578]; progesterone [PMID 21795739]; quercetin [PMID 21632981, 35688186]; silicon dioxide [PMID 22300531, 25351596]; sodium arsenite [PMID 28595984, 29301061, 34032870]; sunitinib [PMID 31533062]; temozolomide [PMID 31758290]; tert-butyl hydroperoxide [PMID 15336504]; urethane [PMID 28818685]; volatile organic compound [PMID 32699268]; zoledronic acid [PMID 24714768].